Reaction: O2 + L-2-Hydroxyisocaproate <-> H2O2 + 4-Methyl-2-oxopentanoate (SABIO-RK)

Rattus norvegicus: (S)-2-hydroxy-acid oxidase (EC 1.1.3.15), Hao2 (Q07523). Source: Rat kidney L-2-hydroxyacid oxidase. Structural and mechanistic comparison with flavocytochrome b2 from baker's yeast (PMID 3061453).
  - O2 + L-2-Hydroxyisocaproate => 4-Methyl-2-oxopentanoate + H2O2; tissue kidney; pH 7, 30 °C; Vmax 0.0002117 ± 1.5e-05 katal g^-1, Km(L-2-Hydroxyisocaproate) 0.0009 ± 5e-05 M
  - L-2-Hydroxyisocaproate + O2 => 4-Methyl-2-oxopentanoate + H2O2; tissue kidney; pH 7.5, 30 °C; Km(L-2-Hydroxyisocaproate) 0.0007 ± 0.0003 M, Vmax 0.0006 ± 6.667e-05 katal g^-1